# MYCT1
Type: protein
Organism: Homo sapiens
Identifier: Q8N699
Protein name: Myc target protein 1

Curated causal relations that act on it:
1. MYC (Myc proto-oncogene protein) increases the expression of MYCT1 by transcriptional regulation.
  Evidence (PMID 11909865; Mus musculus): MT-MC1 is a widely expressed nuclear protein whose overexpression, unlike that of c-Myc targets reported previously, recapitulates multiple c-Myc phenotypes. These include promotion of apoptosis, alteration of morphology, enhancement of anchorage-independent growth, tumorigenic conversion, promotion of genomic instability, and inhibition of hematopoietic differentiation. The MT-MC1 promoter is a direct c-Myc target; it contains two consensus E-box elements, both of which bind c-Myc.